MNXR187513: reaction in the MetaNetX namespace

Reaction: beta-amyrin (MNXM1077) + Reduced flavin (MNXM728242) + O2 (MNXM735438) = 30-hydroxy-beta-amyrin (MNXM14644) + Flavin (MNXM729101) + H2O (WATER)
Not balanced or not checked.
Compounds:
- beta-amyrin (MNXM1077; chebi:10352), C30H50O, charge 0, SMILES CC1(C)CC[C@]2(C)CC[C@]3(C)C(=CC[C@@H]4[C@@]5(C)CC[C@H](O)C(C)(C)[C@@H]5CC[C@]43C)[C@@H]2C1
- Reduced flavin (MNXM728242; seedM:cpd21035), C12H11N4O2*, charge 0, SMILES [*]N1C2=CC(C)=C(C)C=C2NC2C(=O)NC(=O)N=C21
- O2 (MNXM735438; chebi:15379), O2, charge 0, SMILES O=O
- 30-hydroxy-beta-amyrin (MNXM14644; metacycM:CPD-13668), C30H50O2, charge 0, SMILES CC1(C)C2CC[C@]3(C)C(CC=C4C5C[C@@](C)(CO)CC[C@]5(C)CC[C@]43C)[C@@]2(C)CC[C@@H]1O
- Flavin (MNXM729101; seedM:cpd11630), C12H9N4O2*, charge 0, SMILES [*]N1C2=CC(C)=C(C)C=C2N=C2C(=O)NC(=O)N=C21
- H2O (WATER; mnx:WATER), H2O, charge 0, SMILES [H]O[H]

The same reaction in each source database:
- ModelSEED rxn47561: O2 + beta-Amyrin + Reduced flavin = H2O + H+ + Flavin + 30-hydroxy-beta-amyrin
